MNXR116269: RXN-10012.c

Reaction: [1-(2-amino-7-methyl-4-oxo-7,8-dihydro-3H-pteridin-6-yl)]ethyl-(4-aminophenyl)-1-deoxy-D-ribitol (MNXM10402) + 5-phospho-alpha-D-ribose 1-diphosphate (MNXM1104453) = [1-(2-amino-7-methyl-4-oxo-7,8-dihydro-3H-pteridin-6-yl)]ethyl-(4-aminophenyl)-1-deoxy-5-[1-alpha -D- ribofuranosyl 5-phosphate]-D-ribitol (MNXM1101201) + diphosphate (MNXM11)
Mass and charge balanced.
EC numbers: 2.4.2; 2.4.2.-

The same reaction in each source database:
- MetaCyc RXN-10012: [1-(2-amino-7-methyl-4-oxo-7,8-dihydro-3H-pteridin-6-yl)]ethyl-(4-aminophenyl)-1-deoxy-D-ribitol + 5-phospho-alpha-D-ribose 1-diphosphate => [1-(2-amino-7-methyl-4-oxo-7,8-dihydro-3H-pteridin-6-yl)]ethyl-(4-aminophenyl)-1-deoxy-5-[1-alpha -D- ribofuranosyl 5-phosphate]-D-ribitol + diphosphate
- ModelSEED rxn20803 (RXN-10012.c): PRPP + 7,8-H2pterin-6-ylmethyl-l-(4-aminophenyl)-1-deoxy-D-ribitol = PPi + H+ + 7,8-H2pterin-6-ylmethyl-l-(4-aminophenyl)-1-deoxy-5-[1-alpha -D- ribofuranosyl 5-phosphate]-D-ribitol
